A drug

Properties:
  Formula: C20H29N5O6. HCl. H2O
  Exact mass: 489.199
  Mol weight: 489.9504

Efficacy:
  Antihypertensive, alpha1-Adrenergic receptor antagonist

Targets:
  ADRA1

Pathways of the targets:
  Neuroactive ligand-receptor interaction (hsa04080)
  Adrenergic signaling in cardiomyocytes (hsa04261)
  Vascular smooth muscle contraction (hsa04270)

Interactions:
  Drug interaction

Class:
  Cardiovascular agent
  DG01466  Adrenergic receptor antagonist
  DG01465  alpha-Adrenergic receptor antagonist
  DG01457  alpha1-Adrenergic receptor antagonist
  DG01739  Peripherally-acting antiadrenergic

Name of this drug: Trimazosin hydrochloride (USAN)
KEGG drug D06234
Also called: Trimazosin hydrochloride monohydrate

Classification:
  Anatomical Therapeutic Chemical (ATC) classification > C CARDIOVASCULAR SYSTEM > C02 ANTIHYPERTENSIVES > C02C ANTIADRENERGIC AGENTS, PERIPHERALLY ACTING > C02CA Alpha-adrenoreceptor antagonists > C02CA03 Trimazosin
  Drug groups > Cardiovascular agent > DG01466  Adrenergic receptor antagonist > DG01465  alpha-Adrenergic receptor antagonist > DG01457  alpha1-Adrenergic receptor antagonist > DG00255  Trimazosin
  Drug groups > Cardiovascular agent > DG01739  Peripherally-acting antiadrenergic > DG00255  Trimazosin
  Target-based classification of drugs > G Protein-coupled receptors > Rhodopsin family > Adrenaline > ADRA1

Comment:
  Prazosin derivative
  ATC code: C02CA03
  Chemical structure group: DG00255

Cross-references:
  CAS: 53746-46-6
  PubChem: 47207892
  LigandBox: D06234
